Nitrogen metabolism in Mycobacterium tuberculosis
Subsystem of Rienksma2014 - Genome-scale constraint-based metabolic model of M.tuberculosis (BioModels MODEL1411110000), a genome-scale metabolic model of Mycobacterium tuberculosis. It holds 6 reactions and 9 genes.

reaction | equation | compartment | EC | gene rule | PMID
KATG1 | Oxygen + Nitric oxide → Nitrate | cytoplasm | - | Rv1908c | -
R02165 | Nitrate + Ubiquinol (n=7) → H2O + Nitrite + Ubiquinone (n=7) | cytoplasm | - | (Rv1161 and Rv1162 and Rv1164 and Rv1163) or Rv1736c | -
R00789 | 3 H+ + 3 NADPH + Nitrite → H2O + 3 NADP+ + NH4OH | cytoplasm | 1.7.1.4 | Rv0252 and Rv0253 | -
S3 | NH4OH ⇌ H2O + NH3 | cytoplasm | - | - | -
R00787 | 3 H+ + 3 NADH + Nitrite → H2O + 3 NAD+ + NH4OH | cytoplasm | 1.7.1.4 | Rv0252 and Rv0253 | -
R00790 | 2 H2O + NH3 + 6 Oxidized ferredoxin ⇌ 6 H+ + Nitrite + 6 Reduced ferredoxin | cytoplasm | 1.7.7.1 | Rv2391 | -